Organism: Salmonella dublin (strain CT_02021853)

Sub-pathway: D-ribose 5-phosphate from beta-D-ribopyranose
Step 1 of 2: D-ribose pyranase, gene rbsD (SeD_A4273), UniProt B5FN51, EC 5.4.99.62
  beta-D-ribopyranose = beta-D-ribofuranose [RHEA:25432]
  Location: Cytoplasm
  Evidence for the pathway: by sequence model

Pathway: D-ribose degradation (carbohydrate metabolism) in Salmonella dublin (strain CT_02021853).
